Sex differences in resilience: experiential factors and their mechanisms
Sex differences in resilience: experiential factors and their mechanisms. Isabella P. Fallon, et al. Eur J Neurosci. ;52(1):2530-2547. PMC7269860, F1

Simplified illustration of the circuits engaged by controllable stress, ketamine and exercise in males and females. (A) Proposed overlapping circuits involved in the two separable features of controllable stress in males (blue) and females (pink). ‘Detection’ of the instrumental wheel-turn response through the corticostriatal action-outcome system (light blue). The ‘use’ pathway (dark blue) showing prelimbic (PL) top-down inhibition over dorsal raphe nucleus (DRN). In females, ‘detection’ of the wheel-turn response may be acquired by the instrumental habit learning system (light pink), which does not lead to PL-DRN engagement (dark pink). (B) Schematic of ketamine’s direct engagement of the PL-DRN pathway in males and females. In both males and females, evidence for ketamine-induced spine formation specific to the PL-DRN pathway is unknown. (C) Motor structures engaged by exercise-induce plasticity in stress-responsive sites. The circuitry underlying the stress protective effects of exercise in females is unknown. Amy, amygdala; DS, dorsal striatum.
